Ventricular system development enabled by chl1a Drer
GO-CAM causal activity model. Organism: Danio rerio.

Activities:
1. activity of chl1a [mutant phenotype: PMID 32902807]
   is causally upstream of or within ventricular system development [mutant phenotype: PMID 32902807]
Other statements:
- chl1a
- molecular_function
- ventricular system development

Gene products: chl1a